spectinabilin polyketide synthase system
Rhea reaction RHEA:58944

Enzyme classification: EC 2.3.1.290, spectinabilin polyketide synthase system
Equation: 4-nitrobenzoyl-CoA + 6 (S)-methylmalonyl-CoA + malonyl-CoA + 6 NADPH + 12 H(+) = demethyldeoxyspectinabilin + 7 CO2 + 6 NADP(+) + 8 CoA + 5 H2O
Left side:
- 4-nitrobenzoyl-CoA [4-nitrobenzoyl-CoA(4−)]: CHEBI:142871; formula C28H35N8O19P3S, charge -4; SMILES CC(C)(COP(=O)([O-])OP(=O)([O-])OC[C@H]1O[C@@H](n2cnc3c(N)ncnc32)[C@H](O)[C@@H]1OP(=O)([O-])[O-])[C@@H](O)C(=O)NCCC(=O)NCCSC(=O)c1ccc([N+](=O)[O-])cc1
- malonyl-CoA [malonyl-CoA(5−)]: CHEBI:57384; formula C24H33N7O19P3S, charge -5; SMILES CC(C)(COP(=O)([O-])OP(=O)([O-])OC[C@H]1O[C@@H](n2cnc3c(N)ncnc32)[C@H](O)[C@@H]1OP(=O)([O-])[O-])[C@@H](O)C(=O)NCCC(=O)NCCSC(=O)CC(=O)[O-]
- 6 x (S)-methylmalonyl-CoA [(S)-methylmalonyl-CoA(5−)]: CHEBI:57327; formula C25H35N7O19P3S, charge -5; SMILES C[C@@H](C(=O)[O-])C(=O)SCCNC(=O)CCNC(=O)[C@H](O)C(C)(C)COP(=O)([O-])OP(=O)([O-])OC[C@H]1O[C@@H](n2cnc3c(N)ncnc32)[C@H](O)[C@@H]1OP(=O)([O-])[O-]
- 6 x NADPH [NADPH(4−)]: CHEBI:57783; formula C21H26N7O17P3, charge -4; SMILES NC(=O)C1=CN([C@@H]2O[C@H](COP(=O)([O-])OP(=O)([O-])OC[C@H]3O[C@@H](n4cnc5c(N)ncnc54)[C@H](OP(=O)([O-])[O-])[C@@H]3O)[C@@H](O)[C@H]2O)C=CC1
- 12 x H(+) [hydron]: CHEBI:15378; formula H, charge 1; SMILES [H+]
Right side:
- demethyldeoxyspectinabilin [demethyldeoxyspectinabilin(1−)]: CHEBI:142872; formula C27H30NO5, charge -1; SMILES CC(=C\C(C)=C\c1ccc([N+](=O)[O-])cc1)/C=C(C)/C=C(\C)CCc1oc([O-])c(C)c(=O)c1C
- 7 x CO2 [carbon dioxide]: CHEBI:16526; formula CO2, charge 0; SMILES O=C=O
- 6 x NADP(+) [NADP(3−)]: CHEBI:58349; formula C21H25N7O17P3, charge -3; SMILES NC(=O)c1ccc[n+]([C@@H]2O[C@H](COP(=O)([O-])OP(=O)([O-])OC[C@H]3O[C@@H](n4cnc5c(N)ncnc54)[C@H](OP(=O)([O-])[O-])[C@@H]3O)[C@@H](O)[C@H]2O)c1
- 8 x CoA [coenzyme A(4−)]: CHEBI:57287; formula C21H32N7O16P3S, charge -4; SMILES CC(C)(COP(=O)([O-])OP(=O)([O-])OC[C@H]1O[C@@H](n2cnc3c(N)ncnc32)[C@H](O)[C@@H]1OP(=O)([O-])[O-])[C@@H](O)C(=O)NCCC(=O)NCCS
- 5 x H2O [water]: CHEBI:15377; formula H2O, charge 0; SMILES O
Reaction SMILES (left to right): CC(C)(COP(=O)([O-])OP(=O)([O-])OC[C@H]1O[C@@H](N2C=NC3=C2N=CN=C3N)[C@H](O)[C@@H]1OP(=O)([O-])[O-])[C@@H](O)C(=O)NCCC(=O)NCCSC(=O)C1=CC=C([N+](=O)[O-])C=C1.C[C@@H](C(=O)[O-])C(=O)SCCNC(=O)CCNC(=O)[C@H](O)C(C)(C)COP(=O)([O-])OP(=O)([O-])OC[C@H]1O[C@@H](N2C=NC3=C2N=CN=C3N)[C@H](O)[C@@H]1OP(=O)([O-])[O-].C[C@@H](C(=O)[O-])C(=O)SCCNC(=O)CCNC(=O)[C@H](O)C(C)(C)COP(=O)([O-])OP(=O)([O-])OC[C@H]1O[C@@H](N2C=NC3=C2N=CN=C3N)[C@H](O)[C@@H]1OP(=O)([O-])[O-].C[C@@H](C(=O)[O-])C(=O)SCCNC(=O)CCNC(=O)[C@H](O)C(C)(C)COP(=O)([O-])OP(=O)([O-])OC[C@H]1O[C@@H](N2C=NC3=C2N=CN=C3N)[C@H](O)[C@@H]1OP(=O)([O-])[O-].C[C@@H](C(=O)[O-])C(=O)SCCNC(=O)CCNC(=O)[C@H](O)C(C)(C)COP(=O)([O-])OP(=O)([O-])OC[C@H]1O[C@@H](N2C=NC3=C2N=CN=C3N)[C@H](O)[C@@H]1OP(=O)([O-])[O-].C[C@@H](C(=O)[O-])C(=O)SCCNC(=O)CCNC(=O)[C@H](O)C(C)(C)COP(=O)([O-])OP(=O)([O-])OC[C@H]1O[C@@H](N2C=NC3=C2N=CN=C3N)[C@H](O)[C@@H]1OP(=O)([O-])[O-].C[C@@H](C(=O)[O-])C(=O)SCCNC(=O)CCNC(=O)[C@H](O)C(C)(C)COP(=O)([O-])OP(=O)([O-])OC[C@H]1O[C@@H](N2C=NC3=C2N=CN=C3N)[C@H](O)[C@@H]1OP(=O)([O-])[O-].CC(C)(COP(=O)([O-])OP(=O)([O-])OC[C@H]1O[C@@H](N2C=NC3=C2N=CN=C3N)[C@H](O)[C@@H]1OP(=O)([O-])[O-])[C@@H](O)C(=O)NCCC(=O)NCCSC(=O)CC(=O)[O-].NC(=O)C1=CN([C@@H]2O[C@H](COP(=O)([O-])OP(=O)([O-])OC[C@H]3O[C@@H](N4C=NC5=C4N=CN=C5N)[C@H](OP(=O)([O-])[O-])[C@@H]3O)[C@@H](O)[C@H]2O)C=CC1.NC(=O)C1=CN([C@@H]2O[C@H](COP(=O)([O-])OP(=O)([O-])OC[C@H]3O[C@@H](N4C=NC5=C4N=CN=C5N)[C@H](OP(=O)([O-])[O-])[C@@H]3O)[C@@H](O)[C@H]2O)C=CC1.NC(=O)C1=CN([C@@H]2O[C@H](COP(=O)([O-])OP(=O)([O-])OC[C@H]3O[C@@H](N4C=NC5=C4N=CN=C5N)[C@H](OP(=O)([O-])[O-])[C@@H]3O)[C@@H](O)[C@H]2O)C=CC1.NC(=O)C1=CN([C@@H]2O[C@H](COP(=O)([O-])OP(=O)([O-])OC[C@H]3O[C@@H](N4C=NC5=C4N=CN=C5N)[C@H](OP(=O)([O-])[O-])[C@@H]3O)[C@@H](O)[C@H]2O)C=CC1.NC(=O)C1=CN([C@@H]2O[C@H](COP(=O)([O-])OP(=O)([O-])OC[C@H]3O[C@@H](N4C=NC5=C4N=CN=C5N)[C@H](OP(=O)([O-])[O-])[C@@H]3O)[C@@H](O)[C@H]2O)C=CC1.NC(=O)C1=CN([C@@H]2O[C@H](COP(=O)([O-])OP(=O)([O-])OC[C@H]3O[C@@H](N4C=NC5=C4N=CN=C5N)[C@H](OP(=O)([O-])[O-])[C@@H]3O)[C@@H](O)[C@H]2O)C=CC1.[H+].[H+].[H+].[H+].[H+].[H+].[H+].[H+].[H+].[H+].[H+].[H+]>>CC1=C([O-])OC(CC/C(C)=C/C(C)=C/C(C)=C/C(C)=C/C2=CC=C([N+](=O)[O-])C=C2)=C(C)C1=O.O=C=O.O=C=O.O=C=O.O=C=O.O=C=O.O=C=O.O=C=O.NC(=O)C1=CC=C[N+]([C@@H]2O[C@H](COP(=O)([O-])OP(=O)([O-])OC[C@H]3O[C@@H](N4C=NC5=C4N=CN=C5N)[C@H](OP(=O)([O-])[O-])[C@@H]3O)[C@@H](O)[C@H]2O)=C1.NC(=O)C1=CC=C[N+]([C@@H]2O[C@H](COP(=O)([O-])OP(=O)([O-])OC[C@H]3O[C@@H](N4C=NC5=C4N=CN=C5N)[C@H](OP(=O)([O-])[O-])[C@@H]3O)[C@@H](O)[C@H]2O)=C1.NC(=O)C1=CC=C[N+]([C@@H]2O[C@H](COP(=O)([O-])OP(=O)([O-])OC[C@H]3O[C@@H](N4C=NC5=C4N=CN=C5N)[C@H](OP(=O)([O-])[O-])[C@@H]3O)[C@@H](O)[C@H]2O)=C1.NC(=O)C1=CC=C[N+]([C@@H]2O[C@H](COP(=O)([O-])OP(=O)([O-])OC[C@H]3O[C@@H](N4C=NC5=C4N=CN=C5N)[C@H](OP(=O)([O-])[O-])[C@@H]3O)[C@@H](O)[C@H]2O)=C1.NC(=O)C1=CC=C[N+]([C@@H]2O[C@H](COP(=O)([O-])OP(=O)([O-])OC[C@H]3O[C@@H](N4C=NC5=C4N=CN=C5N)[C@H](OP(=O)([O-])[O-])[C@@H]3O)[C@@H](O)[C@H]2O)=C1.NC(=O)C1=CC=C[N+]([C@@H]2O[C@H](COP(=O)([O-])OP(=O)([O-])OC[C@H]3O[C@@H](N4C=NC5=C4N=CN=C5N)[C@H](OP(=O)([O-])[O-])[C@@H]3O)[C@@H](O)[C@H]2O)=C1.CC(C)(COP(=O)([O-])OP(=O)([O-])OC[C@H]1O[C@@H](N2C=NC3=C2N=CN=C3N)[C@H](O)[C@@H]1OP(=O)([O-])[O-])[C@@H](O)C(=O)NCCC(=O)NCCS.CC(C)(COP(=O)([O-])OP(=O)([O-])OC[C@H]1O[C@@H](N2C=NC3=C2N=CN=C3N)[C@H](O)[C@@H]1OP(=O)([O-])[O-])[C@@H](O)C(=O)NCCC(=O)NCCS.CC(C)(COP(=O)([O-])OP(=O)([O-])OC[C@H]1O[C@@H](N2C=NC3=C2N=CN=C3N)[C@H](O)[C@@H]1OP(=O)([O-])[O-])[C@@H](O)C(=O)NCCC(=O)NCCS.CC(C)(COP(=O)([O-])OP(=O)([O-])OC[C@H]1O[C@@H](N2C=NC3=C2N=CN=C3N)[C@H](O)[C@@H]1OP(=O)([O-])[O-])[C@@H](O)C(=O)NCCC(=O)NCCS.CC(C)(COP(=O)([O-])OP(=O)([O-])OC[C@H]1O[C@@H](N2C=NC3=C2N=CN=C3N)[C@H](O)[C@@H]1OP(=O)([O-])[O-])[C@@H](O)C(=O)NCCC(=O)NCCS.CC(C)(COP(=O)([O-])OP(=O)([O-])OC[C@H]1O[C@@H](N2C=NC3=C2N=CN=C3N)[C@H](O)[C@@H]1OP(=O)([O-])[O-])[C@@H](O)C(=O)NCCC(=O)NCCS.CC(C)(COP(=O)([O-])OP(=O)([O-])OC[C@H]1O[C@@H](N2C=NC3=C2N=CN=C3N)[C@H](O)[C@@H]1OP(=O)([O-])[O-])[C@@H](O)C(=O)NCCC(=O)NCCS.CC(C)(COP(=O)([O-])OP(=O)([O-])OC[C@H]1O[C@@H](N2C=NC3=C2N=CN=C3N)[C@H](O)[C@@H]1OP(=O)([O-])[O-])[C@@H](O)C(=O)NCCC(=O)NCCS.[H]O[H].[H]O[H].[H]O[H].[H]O[H].[H]O[H]
Status: approved, chemically balanced.
Cross-references: MetaCyc RXN-20242; KEGG R12468

Enzymes curated in Swiss-Prot (4 proteins, 1 organisms):
- Streptomyces orinoci (Streptoverticillium orinoci): norA, Spectinabilin polyketide synthase system protein NorA (B4ER92; physiological direction left-to-right; curator inference; PMID:17763486); norA', Spectinabilin polyketide synthase system protein NorA' (B4ER95; physiological direction left-to-right; curator inference; PMID:17763486); norB, Spectinabilin polyketide synthase system protein NorB (B4ER96; physiological direction left-to-right; curator inference; PMID:17763486); norC, Spectinabilin polyketide synthase system protein NorC (B4ER97; physiological direction left-to-right; curator inference; PMID:17763486)

Literature: PMID:20094652, PMID:17763486
